Organism: Thermus thermophilus (strain ATCC BAA-163 / DSM 7039 / HB27)

Sub-pathway: malonyl-CoA from acetyl-CoA
Step 1 of 1: Acetyl-coenzyme A carboxylase carboxyl transferase subunit alpha, gene accA (TT_C1408), UniProt Q72HS8, EC 2.1.3.15
  N(6)-carboxybiotinyl-L-lysyl-[protein] + acetyl-CoA = N(6)-biotinyl-L-lysyl-[protein] + malonyl-CoA [RHEA:54728]
  Location: Cytoplasm
  Function: Component of the acetyl coenzyme A carboxylase (ACC) complex. First, biotin carboxylase catalyzes the carboxylation of biotin on its carrier protein (BCCP) and then the CO(2) group is transferred by the carboxyltransferase to acetyl-CoA to form malonyl-CoA.
  Evidence for the pathway: by sequence model
Step 1 of 1: Acetyl-coenzyme A carboxylase carboxyl transferase subunit beta, gene accD (TT_C1409), UniProt Q72HS7, EC 2.1.3.15
  N(6)-carboxybiotinyl-L-lysyl-[protein] + acetyl-CoA = N(6)-biotinyl-L-lysyl-[protein] + malonyl-CoA [RHEA:54728]
  Cofactors: Zn(2+)
  Location: Cytoplasm
  Function: Component of the acetyl coenzyme A carboxylase (ACC) complex. Biotin carboxylase (BC) catalyzes the carboxylation of biotin on its carrier protein (BCCP) and then the CO(2) group is transferred by the transcarboxylase to acetyl-CoA to form malonyl-CoA.
  Evidence for the pathway: by sequence model

Pathway: malonyl-CoA biosynthesis (lipid metabolism) in Thermus thermophilus (strain ATCC BAA-163 / DSM 7039 / HB27).
